Regulon: YtcD regulon
Species: Bacillus licheniformis DSM 13
Database: RegPrecise 3
Regulator family: HxlR
Regulator locus tag: BLi02840
Regulog: YtcD - Bacillales
Regulator type: Transcription factor
Regulation mode: activator
Size: 4 genes in 2 operons
Method: comparative genomics reconstruction; positions are relative to the first gene's start codon

Regulated operons:
- ytbD-ytbE. Site: AAAAGTGCGTACTTTT at -24 (score 6.1). Genes: ytbD (BLi02839): Putative transporter, MFS family; ytbE (BLi02838): Putative aldo/keto reductase.
- ytcD-BLi02841. Site: AAAAGTACGCACTTTT at -79 (score 6.1). Genes: ytcD (BLi02840): Transcriptional regulator, HxlR family; BLi02841: Alpha-aspartyl dipeptidase Peptidase E (EC 3.4.13.21).
